Possible Homo sapiens genes, matched automatically to the figure's text: MYD88, SYK, AIM2, CARD9, MALT1, IRF1, ZBP1, NLRP3, RIPK1, RIPK3, FADD, CASP8

Caption: Candida albicans and Aspergillus fumigatus infect myeloid cells and activate various inflammasome receptors. Fungal pathogens engage C-type lectin (Dectin-1 and -2) and Toll-like receptor pathways that initiate priming and upregulate key inflammasome components. In C. albicans, the second activating signal arises from candidalysin, secreted aspartic proteases (SAPs), or ergosterol, each of which can induce potassium efflux and drive NLRP3 inflammasome activation. During A. fumigatus infection, the IRGB10 protein targets the fungal surface, facilitating the release of ligands, including β-1,3-glucan, dsDNA, and galactosaminogalactan (GAG), which activate both NLRP3 and AIM2 inflammasomes. GAG also induces translation inhibition and endoplasmic reticulum stress, further contributing to NLRP3 activation. The Z-DNA cytosolic sensor ZBP1 similarly regulates inflammasome activity in response to C. albicans and A. fumigatus. Once activated, inflammasomes process GSDMD, pro-IL-1β, and pro-IL-18 leading to pyroptosis and inflammation. The protective role of inflammasome signaling in A. fumigatus infection is highlighted by the increased susceptibility of Nlrp3–/–, Casp1–/–Casp11–/–, Casp1Null, and Casp11–/– mice
Paper: Cytosolic receptors and signaling in antifungal immunity. Sandra Khau, et al. EMBO J. 2025 Dec;44(24). PMC12705816, F4
Pathway figure: Inflammasome activation by cytosolic sensing of fungal infection
